Caption: The components of the trimolecular complex and therapeutic approaches for targeting. The trimolecular complex consisting of a T cell receptor (TCR)–peptide–human leukocyte antigen (HLA) molecule. In order to block interactions, (1) a small molecule can occupy a pocket in a specific major histocompatibility complex (MHC) peptide binding groove, blocking peptide presentation to T cells, (2) a small molecule, such as glyphosine, can bind the MHC molecule and with an appropriate peptide induce a protective interleukin (IL)-10 response, (3) a monoclonal antibody can bind a specific peptide/MHC complex, thereby blocking T cell activation, or (4) a monoclonal antibody targets a specific TCR.
Paper: Targeting the Trimolecular Complex: The Pathway Towards Type 1 Diabetes Prevention. Aaron W. Michels. Diabetes Technol Ther. 2013 Jun;15(Suppl 2):S2-8-S2-12. PMC3676662, F1
Pathway figure: The components of the trimolecular complex and therapeutic approaches for targeting
